Aberrant FGF/FGFR signaling in breast cancer
The FGF/FGFR System in Breast Cancer: Oncogenic Features and Therapeutic Perspectives. Maria Francesca Santolla, et al. Cancers (Basel). 2020 Oct;12(10):3029. PMC7603197, F1

Schematic representation of aberrant FGF/FGFR signaling in breast cancer. The FGFR comprises three extracellular immunoglobulin-like subdomains (IgI, IgII, and IgIII), a transmembrane α-helix, and an intracellular bilobed cytoplasmic tyrosine kinase domain. IgI and IgII are separated by an acidic box. FGFs, which are secreted by tumor cells and/or the stromal compartment, bind to membrane-anchored FGFR monomers, then induce FGFR dimerization and the phosphorylation of the tyrosine kinase domains. The binding of FGFs to FGFRs is stabilized by heparan sulphate proteoglycans (HSPGs). Subsequently, the complex leads to the docking of adapter proteins and the activation of downstream pathways. For instance, ligand-stimulated FGFRs phosphorylate the FGFR-associated cytosolic docking protein FRS2. Once phosphorylated, FRS2 recruits Son of Sevenless adapter protein (SOS) and growth factor receptor-bound protein (GRB2) to activate rat sarcoma (RAS) and the downstream Rapidly Accelerated Fibrosarcoma (RAF) and MAPK/ERK Kinase (MEK) pathway. A different complex involves GRB2-associated binding protein 1 (GAB1), which recruits phosphoinositide 3-kinase (PI3K) that activates the Protein Kinase B (AKT) pathway. Phospholipase Cγ (PLCγ) hydrolyzes phosphatidylinositol-4,5-bisphosphate (PIP2) to phosphatidylinositol (3,4,5)-triphosphate (PIP3) and diacylglycerol (DAG). PIP3 releases calcium, whereas DAG activates protein kinase C, which helps to strengthen the activation of the MAPK pathway by phosphorylating RAF in a RAS-independent manner. Other cascades may also be activated by FGFRs, such as the signal transducer and activator of transcription (STAT)-dependent signaling. The aforementioned effectors regulate, in turn, gene expression as well as cell proliferation, migration, invasion, and angiogenesis. FGF/FGFR signaling may be down-regulated by receptor internalization or through negative regulators such as FGFR-like 1 (FGFRL1), with a similar expression to FGF (SEF), Sprouty (SPRY), Casitas B-lineage Lymphoma (CbL), and MAPK phosphatase 3 (MKP3).

Possible Homo sapiens genes, matched automatically to the figure's text: IGL, FRS2, GRB2, CBL, GAB1, APP
